PCAF (lysine acetyltransferase 2B)
Homo sapiens, iPTMnet

Substrates (acetylation sites) (4):
- BUB1B (BUB1 mitotic checkpoint serine/threonine kinase B): K250 (UniProt); PMID 19407811
- RELA (RELA proto-oncogene, NF-kB subunit): K122 (UniProt); K123 (UniProt); PMID 12419806
- RB1 (RB transcriptional corepressor 1): K873 (UniProt); K874 (UniProt); PMID 20940255
- MYC (MYC proto-oncogene, bHLH transcription factor): K158 (UniProt); K172 (UniProt); K290 (UniProt); K332 (UniProt); K338 (UniProt); K386 (UniProt); PMID 16126174
